2-ketogluconate reductase
KEGG ortholog K22229
EC: 1.1.1.215

[Reactions catalysed]
  D-Gluconic acid + NADP+ <=> 2-Keto-D-gluconic acid + NADPH + H+ (R01739)

[Pathways]
  Pentose phosphate pathway (map00030)
  Metabolic pathways (map01100)
  Microbial metabolism in diverse environments (map01120)

[Functional classification]
  Enzymes > 1. Oxidoreductases > 1.1  Acting on the CH-OH group of donors > 1.1.1  With NAD+ or NADP+ as acceptor > 1.1.1.215  gluconate 2-dehydrogenase

[Cross-references]
  COG: COG1052
  GO: 0008873

[References]
  Rauch B et al. Characterization of enzymes involved in the central metabolism of Gluconobacter oxydans. Appl Microbiol Biotechnol 88:711-8 (2010) doi:10.1007/s00253-010-2779-9
